Regulation of growth hormone receptor signaling pathway enabled by ghrl Drer
Organism: Danio rerio
Type: Gene Ontology causal activity model
Gene products: ghrl

Activities:
1. activity of ghrl [mutant phenotype: PMID 37065761]
   is causally upstream of or within regulation of growth hormone receptor signaling pathway [mutant phenotype: PMID 37065761]